Data on one enzyme class from the literature (BRENDA)
Reaction: (2Z,6E)-farnesyl diphosphate = (-)-alpha-cedrene + diphosphate

Noel, J.P.; Dellas, N.; Faraldos, J.A.; Zhao, M.; Hess, B.A.; Smentek, L.; Coates, R.M.; OMaille, P.E. Structural elucidation of cisoid and transoid cyclization pathways of a sesquiterpene synthase using 2-fluorofarnesyl diphosphates (2010), ACS Chem. Biol., 5, 377-392.
Organisms: Nicotiana tabacum
Natural substrates and products: (2Z,6E)-farnesyl diphosphate -> (-)-alpha-cedrene + diphosphate
KM: 0.00797 mM for (2Z,6E)-farnesyl diphosphate (pH 7.5, 22°C, promiscuous mutant enzyme M4); 0.01403 mM for (2Z,6E)-farnesyl diphosphate (pH 7.5, 22°C, wild-type enzyme)
kcat: 0.077 s-1 for (2Z,6E)-farnesyl diphosphate (pH 7.5, 22°C, promiscuous mutant enzyme M4); 0.095 s-1 for (2Z,6E)-farnesyl diphosphate (pH 7.5, 22°C, wild-type enzyme)
kcat/KM: 6.77 mM-1 s-1 for (2Z,6E)-farnesyl diphosphate (pH 7.5, 22°C, wild-type enzyme); 9.66 mM-1 s-1 for (2Z,6E)-farnesyl diphosphate (pH 7.5, 22°C, promiscuous mutant enzyme M4)
Crystal structure: hanging drop method, crystallographic analyses of wild-type enzyme and a promiscuous mutant, with unreactive 2-fluoro analogues ((2E,6E)-2-fluorofarnesyl diphosphate and (2Z,6E)-2-fluorofarnesyl diphosphate) of (2E,6E)- and (2Z,6E)-farnesyl diphosphate reveals catalytically relevant binding modes and distinct farnesyl chain topologies that are consistent with preorganization by the active-site for cisoid or transoid cyclization

Faraldos, J.A.; OMaille, P.E.; Dellas, N.; Noel, J.P.; Coates, R.M. Bisabolyl-derived sesquiterpenes from tobacco 5-epi-aristolochene synthase-catalyzed cyclization of (2Z,6E)-farnesyl diphosphate (2010), J. Am. Chem. Soc., 132, 4281-4289.
Organisms: Nicotiana tabacum
Natural substrates and products: (2Z,6E)-farnesyl diphosphate -> (-)-alpha-cedrene + diphosphate (formation of seven bisabolyl-derived sesquiterpenes through the intermediacy of a common (7R)-beta-bisabolyl cation, (+)-2-epiprezizaene (44%) is the major product, (-)-alpha-cedrene (21.5%), (R)-(-)-beta-curcumene (15.5%), alpha-acoradiene (3.9%), 4-epi-alpha-acoradiene (1.3%), and equal amounts of alpha-bisabolol (1.8%) and epi-alpha-bisabolol (1.8%). The enzyme may be able to exploit the low natural levels (3-14%) of (2Z,6E)-farnesyl diphosphate generated by farnesyl diphosphate synthases to produce a different array of sesquiterpenes in vivo. If the concentration of (2E,2E)-farnesyl diphosphate is depleted by its diversion into biosynthesis of phytosterols, farnesylated proteins, or diterpenes, the enzyme would be capable of utilizing (2Z,6E)-farnesyl diphosphate in its place)
Substrates and products: (2Z,6E)-farnesyl diphosphate -> (-)-alpha-cedrene + diphosphate (formation of seven bisabolyl-derived sesquiterpenes through the intermediacy of a common (7R)-beta-bisabolyl cation, (+)-2-epiprezizaene (44%) is the major product, (-)-alpha-cedrene (21.5%), (R)-(-)-beta-curcumene (15.5%), alpha-acoradiene (3.9%), 4-epi-alpha-acoradiene (1.3%), and equal amounts of alpha-bisabolol (1.8%) and epi-alpha-bisabolol (1.8%))
KM: 0.01403 mM for (2Z,6E)-farnesyl diphosphate (pH 7.5, 22°C)
kcat: 0.095 s-1 for (2Z,6E)-farnesyl diphosphate (pH 7.5, 22°C)
kcat/KM: 6.77 mM-1 s-1 for (2Z,6E)-farnesyl diphosphate (pH 7.5, 22°C)
pH optimum: 7.5 (assay at)
Temperature optimum: 22 °C (assay at)

Enzyme: EC 4.2.3.B18: (-)-alpha-cedrene synthase.
Class: Lyases > Carbon-oxygen lyases > Acting on phosphates
Faraldos 2010, Protein: recombinant enzyme